Mrpl24 (MGI:MGI:1914957)
Organism: Mus musculus
Type: Gene Ontology causal activity model

Other statements:
- Mrpl24 (located in mitochondrion) [PMID 18614015]